D-glucarate degradation in Pseudomonas entomophila (strain DSM 28517 / CCUG 61470 / CECT 7985 / L48)

Class: Carbohydrate acid metabolism

Sub-pathway: 2,5-dioxopentanoate from D-glucarate
Step 2 of 2: Probable 5-dehydro-4-deoxyglucarate dehydratase, gene PSEEN2658, UniProt Q1IA73, EC 4.2.1.41
  5-dehydro-4-deoxy-D-glucarate + H(+) = 2,5-dioxopentanoate + CO2 + H2O [RHEA:24608]
  Evidence for the pathway: by sequence model
